Text mining of the figure suggests these Homo sapiens genes: ITPA, TPMT, GMPS, NUDT15

Caption: Thiopurine metabolism pathway XO: Xanthine oxidase; TPMT: Thiopurine S-methyltransferase; HGPRT: Hypoxanthine guanine phosphoribosyl transferase; ITPA: Inosine triphosphate pyrophosphatase; IMPDH: Inosine monophosphate dehydrogenase; GMPS: Guanosine monophosphate synthetase; NUDT15: Nucleoside diphosphate-linked moiety X-type motif 15; AZA: Azathioprine; 6-MP:6-Mercaptopurine; 6-TUA: 6-Thiouric acid; 6-MeMP: 6-Methylmercaptopurine; 6-TIMP: 6-Thioinosine monophosphate; 6-TITP: 6-Thioinosine triphosphate; 6-MeTIMP: 6-Methylthionosine monophosphate; 6-TXMP: 6-Thixanthosine 5′-monophosphate; 6-TGMP: 6-Thioguanosine monophosphate; 6-TGDP: 6-Thioguanosine diphosphate; 6-TGTP: 6-Thioguanosine triphosphate; 6-MeTGMP: 6-Methylthioguanine monophosphate; 6-TdGMP: 6-thio-deoxyguanosine monophosphate; 6-TGDP: 6-thio-guanosine diphosphate; 6-TdGTP: 6-thio-deoxyguanosine triphosphate. This figure is adapted from previously published works (Tanaka and Saito, 2021; Suzuki et al., 2023)
Paper: Higher prevalence of NUDT15 rs116855232 compared to TPMT rs1142345 in a Chinese cohort and its implications for thiopurine therapy. Chenyu Zhao, et al. Front Pharmacol. 2025;16(NA). PMC12488643, F1
Pathway figure: Higher prevalence of NUDT15 rs116855232 compared to TPMT rs1142345 in a Chinese cohort and its implications for thiopurine therapy
